Possible Homo sapiens genes, matched automatically to the figure's text: LOX, ALOX12, ALOX12B, CHAT

Caption: (a) The main metabolic pathways of unsaturated fatty acids. CoA: Coenzyme A; ACOT1_2_4: Acyl-CoA thioesterase; PLA2G: secretory phospholipase A2; PPOA: Linoleate 8R-lipoxygenase; PPOC: Linoleate 10R-lipoxygenase; LOX: lipoxygenase; LOX1_5: linoleate 9S-lipoxygenase; ALOX15B: 8-lipoxygenase (S-type); ALOX12: Arachidonic acid 12-lipoxygenase; ALOX12B: arachidonic acid 12-lipoxygenase (R type); HPL: hydrogen peroxide lyase; ADH: alcohol dehydrogenase class P; CHAT: 3-hexene-1-ol acetyltransferase; 9(S)-HPOT: (9S,10E,12Z,15Z)-9-hydroperoxy-10,12,15-octadecarbotrienoate; 13(S)-hpot: (9Z,11E,15Z)-(13S)-hydroperoxide octadecane-9,11,15-trioleate; HPETE: hydrogen peroxide eicosaptaenoic acid; HETE: hydroxyl eicosaptaenoic acid; HPODE: hydrogen peroxide lipid. (b) Oleic acid metabolic pathway. (c) Linoleic acid and arachidonic acid metabolic pathways. (d) Linolenic acid, EPA, and DHA metabolic pathways
Paper: Formation of Lipid-Derived Flavors in Dry-Cured Mackerel (Scomberomorus niphonius) via Simulation of Autoxidation and Lipoxygenase-Induced Fatty Acid Oxidation. Qiaoyu Liu, et al. Foods. 2023 Jul;12(13). PMC10340243, F5
Pathway figure: The main metabolic pathways of unsaturated fatty acids
